Ortholog: phosphoribosylformylglycinamidine cyclo-ligase
KEGG ortholog K01933
Symbol: purM
EC: 6.3.3.1

Reactions catalysed:
  ATP + 2-(Formamido)-N1-(5'-phosphoribosyl)acetamidine <=> ADP + Orthophosphate + Aminoimidazole ribotide (R04208)

Pathways:
  Purine metabolism (map00230)
  Metabolic pathways (map01100)
  Biosynthesis of secondary metabolites (map01110)

Modules:
  De novo purine biosynthesis, PRPP + glutamine => IMP (M00048)

Functional classification:
  Enzymes > 6. Ligases > 6.3  Forming carbon-nitrogen bonds > 6.3.3  Cyclo-ligases > 6.3.3.1  phosphoribosylformylglycinamidine cyclo-ligase

Genes in model organisms:
  Arabidopsis thaliana (thale cress): PUR5
  Escherichia coli K-12 MG1655: purM
  Bacillus subtilis subsp. subtilis 168: purM
  Oryza sativa japonica (Japanese rice): 4334671
  Mycobacterium tuberculosis H37Rv: purM
  Pseudomonas aeruginosa PAO1: purM
  Synechocystis sp. PCC 6803: purM

Cross-references:
  COG: COG0150
  GO: 0004641

References:
  Schrimsher JL et al. Purification and characterization of aminoimidazole ribonucleotide synthetase from Escherichia coli. Biochemistry 25:4366-71 (1986) PMID:3530323
